Pathway figure: Insight in the Recent Application of Polyphenols From Biomass
Paper: Insight in the Recent Application of Polyphenols From Biomass. Bowen Yan, et al. Front Bioeng Biotechnol. 2021;9:753898. PMC8473751, F6
Possible Homo sapiens genes, matched automatically to the figure's text: MIR520H, ILF2, CXCL2, CXCL1, MIR622, FOXC2, E2F3, SIRT1, PTEN, PGK1, MMP2, MMP9, XIAP
Possible Mus musculus genes, matched automatically to the figure's text: Ilf2, Cxcl2, Cxcl1, Foxc2, E2f3, Sirt1, Pten, Pgk1, Mmp2, Mmp9, Xiap

Caption: Representative polyphenols that are involved in regulating the antitumor mechanisms of microRNAs. MiR, microRNA; ILF2, Interleukin enhancer binding factor 2; CXCL1/2, chemokine (C-X-C motif) ligands 1/2; PGK1, phosphoglycerate kinase 1; MMP2/9, matrix metalloproteinase 2/9; XIAP, X-linked inhibitor of apoptosis; PP2A/C, protein phosphatase 2A/C; E2F3, E2F transcription factor 3; Sirt1, Sirtuin type 1; PTEN, phosphatase and tensin homolog; K-Ras, kirsten rat sarcoma; C-MET, cellular-mesenchymal epithelial transition factor; Bcl-2, B-cell lymphoma-2; p53, protein 53; P38 signaling pathway, protein 38 signaling pathway. reproduced with copyright permission from Elsevier ().
